Pathway figure: Working hypothetical model showing how BRCA1/1a binding to Ubc9 regulates caveolin-1 expression and function in normal ovaries
Paper: A Novel Pathway that Links Caveolin-1 Down-Regulation to BRCA1 Dysfunction in Serous Epithelial Ovarian Cancer Cells. Jingyao Xu, et al. Enliven Chall Cancer Detect Ther. 2014;1(1):004. PMC4292936, F4
Possible Homo sapiens genes, matched automatically to the figure's text: BRCA1

Caption: Working hypothetical model showing how BRCA1/1a binding to Ubc9 regulates caveolin-1 expression and function in normal ovaries. In SEOC with BRCA1 dysfunction, Ubc9 is unleashed which inhibits caveolin-1 expression causing loss of DNA repair, lipid trafficking, cellular signaling, endothelial and mitochondrial function resulting in SEOC.
